Reaction catalysed:
- 7-[beta-D-apiofuranosyl-(1->6)-beta-D-glucopyranosyloxy]isoflavonoid + H2O = a 7-hydroxyisoflavonoid + beta-D-apiofuranosyl-(1->6)-D-glucose
Rhea reactions: dalnigrein beta-D-apiofuranosyl-(1->6)-beta-D-glucopyranoside + H2O = dalnigrein + beta-D-apiofuranosyl-(1->6)-D-glucopyranose + H(+) (RHEA:21488); dalpatein beta-D-apiofuranosyl-(1->6)-beta-D-glucopyranoside + H2O = dalpatein + beta-D-apiofuranosyl-(1->6)-D-glucopyranose + H(+) (RHEA:43900)

Swiss-Prot proteins (2 in 2 organisms):
- Dalbergia nigrescens (Thai blackwood): A3RF67
- Viburnum furcatum (Scarlet leaved viburnum): Q75W17

This is EC 3.2.1.161, beta-apiosyl-beta-glucosidase.
Other names: furcatin hydrolase; isoflavonoid-7-O-beta[D-apiosyl-(1->6)-beta-D-glucoside] disaccharidase; isoflavonoid 7-O-beta-apiosyl-glucoside beta-glucosidase
Class: Hydrolases (EC 3.-.-.-) > Glycosylases (EC 3.2.-.-) > Glycosidases, i.e. enzymes hydrolyzing O- and S-glycosyl compounds (EC 3.2.1.-)
Comments:
- Removes disaccharides from the natural substrates dalpatein 7-O-beta-D-apiofuranosyl-(1->6)-beta-D-glucopyranoside and 7-hydroxy-2',4',5',6-tetramethoxy-7-O-beta-D-apiofuranosyl-(1->6)-beta-D-glucopyranoside (dalnigrein 7-O-beta-D-apiofuranosyl-(1->6)-beta-D-glucopyranoside) although it can also remove a single glucose residue from isoflavonoid 7-O-glucosides.
- Daidzin and genistin are also substrates.
